Organism: Homo sapiens
Category: Metabolite Pathway / Metabolic

## Summary
Light green SF yellowish is a drug that is not metabolized by the human body as determined by current research and biotransformer analysis. Light green SF yellowish passes through the liver and is then excreted from the body mainly through the kidney.

## Proteins
Solute carrier organic anion transporter family member 1B1 (SLCO1B1, Q9Y6L6)

## Compounds and other labels in the diagram
Liver

## References
PMID 29126136, PMID 10358072, PMID 10601278, PMID 10644574

Pathway: Light green SF yellowish Drug Metabolism (SMP0130681)